Nicotinate phosphoribosyltransferase (Nicotinamide phosphoribosyltransferase, nampt, UniProt Q6NRZ2)

Organism: not recorded
EC: 2.4.2.12
Copies in the complex: 2

Reactions catalysed
nicotinate β-D-ribonucleotide + Pyrophosphate + Adenosine diphosphate + Phosphate <=> Nicotinic acid + Phosphoribosyl pyrophosphate + Adenosine triphosphate + Water + Hydrogen Ion